# Demethylation: reactions of human microbiome metabolites

Source: MiMeDB, the Microbial Metabolites Database

## Reactions (main precursor => main product)
Lanosterin => Formic acid; enzyme: Lanosterol 14-alpha demethylase CYP51; found in 1 microbe; source PathBank
alpha-Ketoglutarate => Formaldehyde; enzyme: Putative JmjC domain-containing histone demethylation protein 1; found in 13 microbes, among them Schizosaccharomyces pombe, Cryptococcus neoformans, Saccharomyces cerevisiae, Ustilago maydis, Aspergillus fumigatus, Candida albicans, Aspergillus nidulans, Debaryomyces hansenii, Yarrowia lipolytica, Kluyveromyces lactis, Candida glabrata, Eremothecium gossypii; source RHEA
FMNH2 => formate; enzyme: Lanosterol 14-alpha demethylase; found in 22 microbes, among them Mycobacterium bovis, Mycobacterium tuberculosis, Mycobacterium vanbaalenii, Aspergillus flavus, Aspergillus fumigatus, Fusarium graminearum, Candida tropicalis, Ustilago maydis, Candida glabrata, Schizosaccharomyces pombe, Eremothecium gossypii, Cunninghamella elegans; source RHEA
FMNH2 => formate; enzyme: Sterol 14-alpha demethylase; found in 9 microbes, among them Aspergillus flavus, Aspergillus fumigatus, Fusarium graminearum, Schizosaccharomyces pombe; source RHEA
di-mu-Sulfido-diiron(1+) => Formaldehyde; enzyme: Dicamba O-demethylase, oxygenase component; found in 1 microbe, among them Stenotrophomonas maltophilia; source RHEA
alpha-Ketoglutarate => Formaldehyde; enzyme: Histone demethylase JHD2; found in 1 microbe, among them Saccharomyces cerevisiae; source RHEA